Reaction: H2O + 16-Methoxytabersonine <-> 16-Methoxy-2,3-dihydro-3-hydroxytabersonine (SABIO-RK)